Ortholog: NAD(P)H-quinone oxidoreductase subunit L
KEGG ortholog K05583
Symbol: ndhL
EC: 7.1.1.2

Reactions catalysed:
* Ubiquinone + NADH + H+ + 4 H+ <=> Ubiquinol + NAD+ + 4 H+ (R11945)

Pathways:
* Oxidative phosphorylation (map00190)
* Metabolic pathways (map01100)

Modules:
* NAD(P)H:quinone oxidoreductase, chloroplasts and cyanobacteria (M00145)

Functional classification:
* Enzymes > 7. Translocases > 7.1  Catalysing the translocation of protons > 7.1.1  Linked to oxidoreductase reactions > 7.1.1.2  NADH:ubiquinone reductase (H+-translocating)

Genes in model organisms:
* Synechocystis sp. PCC 6803: ndhL

Cross-references:
* GO: 0008137

References:
* Ogawa T. Cloning and Inactivation of a Gene Essential to Inorganic Carbon Transport of Synechocystis PCC6803. Plant Physiol 96:280-4 (1991) doi:10.1104/pp.96.1.280
